PTGER1: pathway-derived functional interactions
Reactome functional interaction network. Organism: Homo sapiens.

PTGER1 acts on [activation, same complex] GNAS.
PTGER1 acts on [activation] ADCY1.
PTGER1 is acted on by [activation] GRK2.
PTGER1 is acted on by [catalysis, shared input] CYSLTR1, CYSLTR2.
PTGER1 is functionally linked, without direction, to [same complex, same reaction] CCL11, EDN1.
PTGER1 is functionally linked, without direction, to [same complex, shared input] CCL4, F2, FLJ00404, GNA11, GNA14, GNA15, GNAQ, GNB1, GNG2.
PTGER1 is functionally linked, without direction, to [same complex] GNB2, GNB3, GNB4, GNB5, GNGT1, GNGT2.